RHEA:14149: luteolin-7-O-glucuronide 2''-O-glucuronosyltransferase

Enzyme classification: EC 2.4.1.190, luteolin-7-O-glucuronide 2''-O-glucuronosyltransferase
Equation: luteolin 7-O-beta-D-glucuronide + UDP-alpha-D-glucuronate = luteolin 7-O-[(beta-D-glucuronosyl)-(1->2)-(beta-D-glucuronide)] + UDP + H(+)
Participants:
- luteolin 7-O-beta-D-glucuronide [luteolin 7-O-β-D-glucosiduronate(2−)]: CHEBI:77671; formula C21H16O12, charge -2; SMILES O=C([O-])[C@H]1O[C@@H](Oc2cc([O-])c3c(=O)cc(-c4ccc(O)c(O)c4)oc3c2)[C@H](O)[C@@H](O)[C@@H]1O
- UDP-alpha-D-glucuronate [UDP-α-D-glucuronate(3−)]: CHEBI:58052; formula C15H19N2O18P2, charge -3; SMILES O=C([O-])[C@H]1O[C@H](OP(=O)([O-])OP(=O)([O-])OC[C@H]2O[C@@H](n3ccc(=O)[nH]c3=O)[C@H](O)[C@@H]2O)[C@H](O)[C@@H](O)[C@@H]1O
- luteolin 7-O-[(beta-D-glucuronosyl)-(1->2)-(beta-D-glucuronide)] [luteolin 7-O-[(β-D-glucosiduronate)-(1→2)-(β-D-glucosiduronate)](3−)]: CHEBI:77989; formula C27H23O18, charge -3; SMILES O=C([O-])[C@H]1O[C@@H](O[C@H]2[C@H](Oc3cc([O-])c4c(=O)cc(-c5ccc(O)c(O)c5)oc4c3)O[C@H](C(=O)[O-])[C@@H](O)[C@@H]2O)[C@H](O)[C@@H](O)[C@@H]1O
- UDP [UDP(3−)]: CHEBI:58223; formula C9H11N2O12P2, charge -3; SMILES O=c1ccn([C@@H]2O[C@H](COP(=O)([O-])OP(=O)([O-])[O-])[C@@H](O)[C@H]2O)c(=O)[nH]1
- H(+) [hydron]: CHEBI:15378; formula H, charge 1; SMILES [H+]
Reaction SMILES (left to right): O=C1C=C(C2=CC=C(O)C(O)=C2)OC2=C1C([O-])=CC(O[C@@H]1O[C@H](C(=O)[O-])[C@@H](O)[C@H](O)[C@H]1O)=C2.O=C1C=CN([C@@H]2O[C@H](COP(=O)([O-])OP(=O)([O-])O[C@H]3O[C@H](C(=O)[O-])[C@@H](O)[C@H](O)[C@H]3O)[C@@H](O)[C@H]2O)C(=O)N1>>O=C1C=C(C2=CC=C(O)C(O)=C2)OC2=C1C([O-])=CC(O[C@@H]1O[C@H](C(=O)[O-])[C@@H](O)[C@H](O)[C@H]1O[C@@H]1O[C@H](C(=O)[O-])[C@@H](O)[C@H](O)[C@H]1O)=C2.O=C1C=CN([C@@H]2O[C@H](COP(=O)([O-])OP(=O)([O-])[O-])[C@@H](O)[C@H]2O)C(=O)N1.[H+]
Status: approved, chemically balanced.
Gene Ontology function: GO:0047246 luteolin-7-O-glucuronide 7-O-glucuronosyltransferase activity
Cross-references: MetaCyc 2.4.1.190-RXN; KEGG R06827
Comment: Published in: Schulz, M. and Weissenbock, G. 3 specific UDP-glucuronate-flavone-glucuronosyl-transferases from primary leaves of Secale cereale. Phytochemistry 27 (1988) 1261–1267.
Specific form of: alcohol glucuronate acceptor + UDP-alpha-D-glucuronate = a beta-D-glucuronoside + UDP + H(+) (RHEA:63692)

Literature: PMID:24177970
